TALDO1 (transaldolase 1)
Signalling relations curated in SPIKE. Organism: Homo sapiens.

Interacts with: LSM8 (Y2H) [PMID 17145710]; ZHX1 (IP) [PMID 15383276, 16713569]; CHD3 (IP) [PMID 15383276, 16713569]